Organism: Delftia acidovorans (strain DSM 14801 / SPH-1)

Sub-pathway: L-leucine from 3-methyl-2-oxobutanoate
Step 2 of 4: 3-isopropylmalate dehydratase small subunit, gene leuD (Daci_5237), UniProt A9BNH1, EC 4.2.1.33
  (2R,3S)-3-isopropylmalate = (2S)-2-isopropylmalate [RHEA:32287]
  Evidence for the pathway: by sequence model

Pathway: L-leucine biosynthesis (amino-acid biosynthesis) in Delftia acidovorans (strain DSM 14801 / SPH-1).
